MNXR97280: Digalactosyl-diacylglycerol galactohydrolase (18:1(9Z)/16:0)

Reaction: D-Galactose + Monogalactosyldiacylglycerol (1-(9Z)-octadecenoyl,2-hexadecanoyl, 18:1(9Z)/16:0) = Digalactosyldiacylglycerol (1-(9Z)-octadecenoyl,2-hexadecanoyl, 18:1(9Z)/16:0) + H2O
Not balanced or not checked.
Compounds:
- D-Galactose (MNXM1364488; biggM:gal), C6H12O6, charge 0, SMILES OC[C@H]1O[C@H](O)[C@H](O)[C@@H](O)[C@H]1O
- Monogalactosyldiacylglycerol (1-(9Z)-octadecenoyl,2-hexadecanoyl, 18:1(9Z)/16:0) (MNXM146593; biggM:mgdg1819Z160)
- Digalactosyldiacylglycerol (1-(9Z)-octadecenoyl,2-hexadecanoyl, 18:1(9Z)/16:0) (MNXM146272; biggM:dgdg1819Z160)
- H2O (WATER; mnx:WATER), H2O, charge 0, SMILES [H]O[H]

The same reaction in each source database:
- BiGG DGDGGH1819Z160 (Digalactosyl-diacylglycerol galactohydrolase (18:1(9Z)/16:0)): D-Galactose + Monogalactosyldiacylglycerol (1-(9Z)-octadecenoyl,2-hexadecanoyl, 18:1(9Z)/16:0) = Digalactosyldiacylglycerol (1-(9Z)-octadecenoyl,2-hexadecanoyl, 18:1(9Z)/16:0) + H2O H2O
